Compound: 4-[2-(5-Carboxy-2-hydroxy-3-methoxyphenyl)-2-oxoethylidene]-2-hydroxy-2-pentenedioate
KEGG compound C18349

[Properties]
  Formula: C15H12O10
  Exact mass: 352.0430
  Mol weight: 352.25

[Reactions]
  2,2',3-Trihydroxy-3'-methoxy-5,5'-dicarboxybiphenyl + Oxygen <=> 4-[2-(5-Carboxy-2-hydroxy-3-methoxyphenyl)-2-oxoethylidene]-2-hydroxy-2-pentenedioate (R09276)
  4-[2-(5-Carboxy-2-hydroxy-3-methoxyphenyl)-2-oxoethylidene]-2-hydroxy-2-pentenedioate + H2O <=> 5-Carboxyvanillic acid + 4-Methylene-2-oxoglutarate (R09277)

[Pathways]
  Aminobenzoate degradation (map00627)
  Microbial metabolism in diverse environments (map01120)

[Cross-references]
  PubChem: 124489023
